Enzyme: (R)-2-haloacid dehalogenase
EC 3.8.1.9
Class: Hydrolases > Acting on halide bonds > In carbon-halide compounds
Systematic name: (R)-2-haloacid halidohydrolase
Also called: 2-haloalkanoic acid dehalogenase[ambiguous]; 2-haloalkanoid acid halidohydrolase[ambiguous]; D-2-haloacid dehalogenase; D-DEX

Reaction:
  (R)-2-haloacid + H2O = (S)-2-hydroxyacid + halide

Reactions in KEGG:
  (R)-2-Haloacid + H2O <=> (S)-2-Hydroxyacid + Halide (R07308)

Substrates:
  (R)-2-haloacid; H2O

Products:
  (S)-2-hydroxyacid; halide

Comment:
  Acts on acids of short chain lengths, C2 to C4, with inversion of configuration at C-2. [See also EC 3.8.1.2 (S)-2-haloacid dehalogenase, EC 3.8.1.10 2-haloacid dehalogenase (configuration-inverting) and EC 3.8.1.11 2-haloacid dehalogenase (configuration-retaining)]

History:
  EC 3.8.1.9 created 2003

References:
  Smith JM et al. Purification and characterization of D-2-haloacid dehalogenase from Pseudomonas putida strain AJ1/23. J Gen Microbiol 136:881-6 (1990) PMID:2380688
  Leigh JA et al. Partial purification, stereospecificity and stoichiometry of three dehalogenases from a Rhizobium species. FEMS Microbiol Lett 49:353-356 (1988)
  Soda K et al. Bacterial 2-haloacid dehalogenases: Structures and catalytic properties. Pure Appl Chem 68:2097-2103 (1996)
